Eosinophil module
AsthmaMap. Organism: Homo sapiens.

Influences (the arrows give direction, not sign):
- Th1 and Th2 cell differentiation [Th2:cytosol] -> IL5 [Eosinophil:extracellular]
- IL5 [Eosinophil:extracellular] -> BCL2 [Eosinophil:mitochondria]
- IL5 [Eosinophil:extracellular] -> IL3RA; IL5RA; CSF2RB [Eosinophil:membrane]
- IL5 [Eosinophil:extracellular] -> FOS;ATF2;FOSB; JUN;FOSL1;JUND; FOSL2;JUNB [Eosinophil:nucleus]
- BCL2 [Eosinophil:mitochondria] -> Regulation of Apoptosis by Mithochondrial proteins [Eosinophil:cytosol]
- Regulation of Apoptosis by Mithochondrial proteins [Eosinophil:cytosol] -> Anti-apoptosis [Eosinophil:cytosol]
- IL3RA; IL5RA; CSF2RB [Eosinophil:membrane] -> JAK2 [Eosinophil:cytosol]
- IL3RA; IL5RA; CSF2RB [Eosinophil:membrane] -> STAT5A; STAT5B [Eosinophil:nucleus]
- IL3RA; IL5RA; CSF2RB [Eosinophil:membrane] -> SHC1 [Eosinophil:cytosol]
- IL3RA; IL5RA; CSF2RB [Eosinophil:membrane] -> JAK1 [Eosinophil:cytosol]
- IL3RA; IL5RA; CSF2RB [Eosinophil:membrane] -> LYN [Eosinophil:cytosol]
- IL3RA; IL5RA; CSF2RB [Eosinophil:membrane] -> PTPN11 [Eosinophil:cytosol]
- IL3RA; IL5RA; CSF2RB [Eosinophil:membrane] -> SYK [Eosinophil:cytosol]
- IL3RA; IL5RA; CSF2RB [Eosinophil:membrane] -> FOS;ATF2;FOSB; JUN;FOSL1;JUND; FOSL2;JUNB [Eosinophil:nucleus]
- JAK2 [Eosinophil:cytosol] -> GRB2 [Eosinophil:cytosol]
- JAK2 [Eosinophil:cytosol] -> STAT5A; STAT5B [Eosinophil:nucleus]
- JAK2 [Eosinophil:cytosol] -> SHC1 [Eosinophil:cytosol]
- JAK2 [Eosinophil:cytosol] -> STAT1 [Eosinophil:nucleus]
- JAK2 [Eosinophil:cytosol] -> STAT3 [Eosinophil:nucleus]
- JAK2 [Eosinophil:cytosol] -> IL3RA; IL5RA; CSF2RB [Eosinophil:membrane]
- GRB2 [Eosinophil:cytosol] -> SOS1; SOS2 [Eosinophil:cytosol]
- SOS1; SOS2 [Eosinophil:cytosol] -> HRAS [Eosinophil:cytosol]
- HRAS [Eosinophil:cytosol] -> RAF1 [Eosinophil:cytosol]
- RAF1 [Eosinophil:cytosol] -> MAP2K1 [Eosinophil:cytosol]
- RAF1 [Eosinophil:cytosol] -> MAP2K2 [Eosinophil:cytosol]
- MAP2K1 [Eosinophil:cytosol] -> MAPK1; MAPK3 [Eosinophil:cytosol]
- MAPK1; MAPK3 [Eosinophil:cytosol] -> PLA2G4A; PLA2G4C [Eosinophil:cytosol]
- MAPK1; MAPK3 [Eosinophil:cytosol] -> ELK1 [Eosinophil:nucleus]
- PLA2G4A; PLA2G4C [Eosinophil:cytosol] -> 1-Palmitoyl- 3-sn- phosphatidylcholine [Eosinophil:cytosol]
- PLA2G4A; PLA2G4C [Eosinophil:cytosol] -> Arachidonic acid [Eosinophil:cytosol]
- 1-Palmitoyl- 3-sn- phosphatidylcholine [Eosinophil:cytosol] -> CoA [Eosinophil:cytosol]
- 1-Palmitoyl- 3-sn- phosphatidylcholine [Eosinophil:cytosol] -> Platelet activating factor [Eosinophil:cytosol]
- Platelet activating factor [Eosinophil:cytosol] -> ITGAM [Eosinophil:membrane]
- Platelet activating factor [Eosinophil:cytosol] -> ITGB2; ITGAL [Eosinophil:membrane]
- ITGAM [Eosinophil:membrane] -> Eosinophil adhesion [Eosinophil:cytosol]
- ITGB2; ITGAL [Eosinophil:membrane] -> Trans-endothelial immune cell migration [Eosinophil:extracellular]
- ITGB2; ITGAL [Eosinophil:membrane] -> ICAM1 [Eosinophil:membrane]
- Trans-endothelial immune cell migration [Eosinophil:extracellular] -> Immune response [Eosinophil:extracellular]
- Trans-endothelial immune cell migration [Eosinophil:extracellular] -> T cell chemotaxis to lung [Eosinophil:extracellular]
- Trans-endothelial immune cell migration [Eosinophil:extracellular] -> T cell chemotaxis to skin [Eosinophil:extracellular]
- T cell chemotaxis to lung [Eosinophil:extracellular] -> Allergic inflammation [Eosinophil:extracellular]
- Allergic inflammation [Eosinophil:extracellular] -> Asthma [Eosinophil:extracellular]
- Allergic inflammation [Eosinophil:extracellular] -> Atopic dermatitis (AD) [Eosinophil:extracellular]
- T cell chemotaxis to skin [Eosinophil:extracellular] -> Allergic inflammation [Eosinophil:extracellular]
- ICAM1 [Eosinophil:membrane] -> Eosinophil adhesion [Eosinophil:cytosol]
- Arachidonic acid [Eosinophil:cytosol] -> Prostaglandin 2 "biosynthesis and metabolism FM [Eosinophil:cytosol]
- Prostaglandin 2 "biosynthesis and metabolism FM [Eosinophil:cytosol] -> Inflammatory response [Eosinophil:cytosol]
- ELK1 [Eosinophil:nucleus] -> FOS;ATF2;FOSB; JUN;FOSL1;JUND; FOSL2;JUNB [Eosinophil:nucleus]
- FOS;ATF2;FOSB; JUN;FOSL1;JUND; FOSL2;JUNB [Eosinophil:nucleus] -> IL3 [Eosinophil:extracellular]
- FOS;ATF2;FOSB; JUN;FOSL1;JUND; FOSL2;JUNB [Eosinophil:nucleus] -> Anti-apoptosis [Eosinophil:cytosol]
- IL3 [Eosinophil:extracellular] -> IL3RA; IL5RA; CSF2RB [Eosinophil:membrane]
- MAP2K2 [Eosinophil:cytosol] -> MAPK1; MAPK3 [Eosinophil:cytosol]
- STAT5A; STAT5B [Eosinophil:nucleus] -> CISH [Eosinophil:cytosol]
- STAT5A; STAT5B [Eosinophil:nucleus] -> ID1 [Eosinophil:cytosol]
- STAT5A; STAT5B [Eosinophil:nucleus] -> OSM [Eosinophil:cytosol]
- STAT5A; STAT5B [Eosinophil:nucleus] -> PIM1 [Eosinophil:cytosol]
- STAT5A; STAT5B [Eosinophil:nucleus] -> FOS;ATF2;FOSB; JUN;FOSL1;JUND; FOSL2;JUNB [Eosinophil:nucleus]
- STAT5A; STAT5B [Eosinophil:nucleus] -> Cell differentiation [Eosinophil:cytosol]
- STAT5A; STAT5B [Eosinophil:nucleus] -> MYC [Eosinophil:nucleus]
- CISH [Eosinophil:cytosol] -> IL3RA; IL5RA; CSF2RB [Eosinophil:membrane]
- CISH [Eosinophil:cytosol] -> JAK2 [Eosinophil:cytosol]
- CISH [Eosinophil:cytosol] -> STAT5A; STAT5B [Eosinophil:nucleus]
- PIM1 [Eosinophil:cytosol] -> SOCS1 [Eosinophil:cytosol]
- PIM1 [Eosinophil:cytosol] -> SOCS3 [Eosinophil:cytosol]
- PIM1 [Eosinophil:cytosol] -> Anti-apoptosis [Eosinophil:cytosol]
- SOCS1 [Eosinophil:cytosol] -> JAK2 [Eosinophil:cytosol]
- SOCS3 [Eosinophil:cytosol] -> JAK2 [Eosinophil:cytosol]
- MYC [Eosinophil:nucleus] -> Anti-apoptosis [Eosinophil:cytosol]
- SHC1 [Eosinophil:cytosol] -> GRB2 [Eosinophil:cytosol]
- SHC1 [Eosinophil:cytosol] -> INPP5D [Eosinophil:cytosol]
- SHC1 [Eosinophil:cytosol] -> SOS1; SOS2 [Eosinophil:cytosol]
- SHC1 [Eosinophil:cytosol] -> CRKL [Eosinophil:cytosol]
- INPP5D [Eosinophil:cytosol] -> PTPN11 [Eosinophil:cytosol]
- PTPN11 [Eosinophil:cytosol] -> GRB2 [Eosinophil:cytosol]
- PTPN11 [Eosinophil:cytosol] -> STAT5A; STAT5B [Eosinophil:nucleus]
- CRKL [Eosinophil:cytosol] -> RAPGEF1 [Eosinophil:cytosol]
- CRKL [Eosinophil:cytosol] -> STAT5A; STAT5B [Eosinophil:nucleus]
- RAPGEF1 [Eosinophil:cytosol] -> RAP1A [Eosinophil:cytosol]
- RAP1A [Eosinophil:cytosol] -> RASSF5 [Eosinophil:cytosol]
- RASSF5 [Eosinophil:cytosol] -> ITGB2; ITGAL [Eosinophil:membrane]
- STAT3 [Eosinophil:nucleus] -> CCND3 [Eosinophil:cytosol]
- STAT3 [Eosinophil:nucleus] -> PIM1 [Eosinophil:cytosol]
- STAT3 [Eosinophil:nucleus] -> MYC [Eosinophil:nucleus]
- CCND3 [Eosinophil:cytosol] -> Anti-apoptosis [Eosinophil:cytosol]
- JAK1 [Eosinophil:cytosol] -> STAT5A; STAT5B [Eosinophil:nucleus]
- LYN [Eosinophil:cytosol] -> BTK [Eosinophil:nucleus]
- LYN [Eosinophil:cytosol] -> PIK3R1; "PIK3R2 [Eosinophil:cytosol]
- LYN [Eosinophil:cytosol] -> SYK [Eosinophil:cytosol]
- PIK3R1; "PIK3R2 [Eosinophil:cytosol] -> PIK3CA; PIK3CB; PIK3CD [Eosinophil:cytosol]
- PIK3R1; "PIK3R2 [Eosinophil:cytosol] -> PRKCD [Eosinophil:cytosol]
- PIK3CA; PIK3CB; PIK3CD [Eosinophil:cytosol] -> PtdIns(3,4,5)P3 [Eosinophil:cytosol]
- PtdIns(3,4,5)P3 [Eosinophil:cytosol] -> PDPK1 [Eosinophil:cytosol]
- PtdIns(3,4,5)P3 [Eosinophil:cytosol] -> CYTH1 [Eosinophil:cytosol]
- PtdIns(3,4,5)P3 [Eosinophil:cytosol] -> SHC1 [Eosinophil:cytosol]
- PtdIns(3,4,5)P3 [Eosinophil:cytosol] -> AKT1; AKT2; AKT3 [Eosinophil:cytosol]
- PDPK1 [Eosinophil:cytosol] -> PRKCZ [Eosinophil:cytosol]
- PDPK1 [Eosinophil:cytosol] -> AKT1; AKT2; AKT3 [Eosinophil:cytosol]
- PRKCZ [Eosinophil:cytosol] -> HRAS [Eosinophil:cytosol]
- AKT1; AKT2; AKT3 [Eosinophil:cytosol] -> AKT signaling [Eosinophil:cytosol]
- AKT signaling [Eosinophil:cytosol] -> Anti-apoptosis [Eosinophil:cytosol]
- CYTH1 [Eosinophil:cytosol] -> ITGB2; ITGAL [Eosinophil:membrane]
- PRKCD [Eosinophil:cytosol] -> CYTH1 [Eosinophil:cytosol]
- PRKCD [Eosinophil:cytosol] -> ITGB2; ITGAL [Eosinophil:membrane]
- PRKCD [Eosinophil:cytosol] -> Oxidative stress [Eosinophil:cytosol]
- PRKCD [Eosinophil:cytosol] -> RAF1 [Eosinophil:cytosol]
- SYK [Eosinophil:cytosol] -> Anti-apoptosis [Eosinophil:cytosol]
- NF-AT signaling and leukocytes interaction [Th2:cytosol] -> IL5 [Eosinophil:extracellular]
- VCAM1 [endothelial:membrane] -> ITGA4; ITGB1 [Eosinophil:membrane]
- ITGA4; ITGB1 [Eosinophil:membrane] -> Trans-endothelial immune cell migration [Eosinophil:extracellular]
- ICAM1 [endothelial:membrane] -> ITGB2; ITGAL [Eosinophil:membrane]
- CCL7 [Eosinophil:extracellular] -> CCR3 [Eosinophil:membrane]
- CCR3 [Eosinophil:membrane] -> FGR [Eosinophil:cytosol]
- CCR3 [Eosinophil:membrane] -> GNAI1;GNAI2; GNAI3;GNAO1; GNAZ [Eosinophil:cytosol]
- CCR3 [Eosinophil:membrane] -> GNB1;GNB2;GNB3;GNB4;GNB5; GNG10;GNG11;GNG12;GNG13; GNG2;GNG3;GNG4;GNG5;GNG7; GNG8;GNGT1;GNGT2 [Eosinophil:cytosol]
- CCR3 [Eosinophil:membrane] -> HCK [Eosinophil:cytosol]
- FGR [Eosinophil:cytosol] -> WAS [Eosinophil:cytosol]
- WAS [Eosinophil:cytosol] -> ACTR2;ACTR3;ACTR3B; ARPC1A;ARPC1B; ARPC2;ARPC3;ARPC4; ARPC4-TTLL3;ARPC5 [Eosinophil:cytosol]
- WAS [Eosinophil:cytosol] -> PFN2; PFN1 [Eosinophil:cytosol]
- ACTR2;ACTR3;ACTR3B; ARPC1A;ARPC1B; ARPC2;ARPC3;ARPC4; ARPC4-TTLL3;ARPC5 [Eosinophil:cytosol] -> ACTB; ACTG1 [Eosinophil:cytosol]
- ACTB; ACTG1 [Eosinophil:cytosol] -> Actomyosin structure organization [Eosinophil:cytosol]
- PFN2; PFN1 [Eosinophil:cytosol] -> ACTB; ACTG1 [Eosinophil:cytosol]
- GNAI1;GNAI2; GNAI3;GNAO1; GNAZ [Eosinophil:cytosol] -> GNB1;GNB2;GNB3;GNB4;GNB5; GNG10;GNG11;GNG12;GNG13; GNG2;GNG3;GNG4;GNG5;GNG7; GNG8;GNGT1;GNGT2 [Eosinophil:cytosol]
- GNAI1;GNAI2; GNAI3;GNAO1; GNAZ [Eosinophil:cytosol] -> SRC [Eosinophil:cytosol]
- GNAI1;GNAI2; GNAI3;GNAO1; GNAZ [Eosinophil:cytosol] -> PLCB3 [Eosinophil:cytosol]
- GNB1;GNB2;GNB3;GNB4;GNB5; GNG10;GNG11;GNG12;GNG13; GNG2;GNG3;GNG4;GNG5;GNG7; GNG8;GNGT1;GNGT2 [Eosinophil:cytosol] -> PIK3CG [Eosinophil:cytosol]
- GNB1;GNB2;GNB3;GNB4;GNB5; GNG10;GNG11;GNG12;GNG13; GNG2;GNG3;GNG4;GNG5;GNG7; GNG8;GNGT1;GNGT2 [Eosinophil:cytosol] -> PIK3R5 [Eosinophil:cytosol]
- GNB1;GNB2;GNB3;GNB4;GNB5; GNG10;GNG11;GNG12;GNG13; GNG2;GNG3;GNG4;GNG5;GNG7; GNG8;GNGT1;GNGT2 [Eosinophil:cytosol] -> PLCB2 [Eosinophil:cytosol]
- GNB1;GNB2;GNB3;GNB4;GNB5; GNG10;GNG11;GNG12;GNG13; GNG2;GNG3;GNG4;GNG5;GNG7; GNG8;GNGT1;GNGT2 [Eosinophil:cytosol] -> SRC [Eosinophil:cytosol]
- GNB1;GNB2;GNB3;GNB4;GNB5; GNG10;GNG11;GNG12;GNG13; GNG2;GNG3;GNG4;GNG5;GNG7; GNG8;GNGT1;GNGT2 [Eosinophil:cytosol] -> PLCB3 [Eosinophil:cytosol]
- PIK3CG [Eosinophil:cytosol] -> PtdIns(3,4,5)P3 [Eosinophil:cytosol]
- PIK3R5 [Eosinophil:cytosol] -> PIK3CG [Eosinophil:cytosol]
- PLCB2 [Eosinophil:cytosol] -> 1,2-Diacyglycerol [Eosinophil:cytosol]
- PLCB2 [Eosinophil:cytosol] -> IP3 [Eosinophil:cytosol]
- 1,2-Diacyglycerol [Eosinophil:cytosol] -> PRKCA [Eosinophil:cytosol]
- 1,2-Diacyglycerol [Eosinophil:cytosol] -> RASGRP2 [Eosinophil:cytosol]
- 1,2-Diacyglycerol [Eosinophil:cytosol] -> PRKCD [Eosinophil:cytosol]
- PRKCA [Eosinophil:cytosol] -> RAF1 [Eosinophil:cytosol]
- RASGRP2 [Eosinophil:cytosol] -> RAP1A [Eosinophil:cytosol]
- IP3 [Eosinophil:cytosol] -> ITPR1; ITPR2; ITPR3 [Eosinophil:endoplasmic reticulum]
- ITPR1; ITPR2; ITPR3 [Eosinophil:endoplasmic reticulum] -> Ca('2+) [Eosinophil:cytosol]
- Ca('2+) [Eosinophil:cytosol] -> NF-AT signaling and leukocyte interactions [Eosinophil:cytosol]
- Ca('2+) [Eosinophil:cytosol] -> CALM1; CALM2; CALM3 [Eosinophil:cytosol]
- Ca('2+) [Eosinophil:cytosol] -> PRKCA [Eosinophil:cytosol]
- Ca('2+) [Eosinophil:cytosol] -> PLA2G4A; PLA2G4C [Eosinophil:cytosol]
- Ca('2+) [Eosinophil:cytosol] -> RASGRP2 [Eosinophil:cytosol]
- CALM1; CALM2; CALM3 [Eosinophil:cytosol] -> MYLK; MYLK2; MYLK3 [Eosinophil:cytosol]
- MYLK; MYLK2; MYLK3 [Eosinophil:cytosol] -> MYL1;MYL3; MYL4;MYL6; MYL6B [Eosinophil:cytosol]
- MYLK; MYLK2; MYLK3 [Eosinophil:cytosol] -> MYL12A;MYL12B; MYL2;MYL5;MYL7; MYL9;MYLPF [Eosinophil:cytosol]
- MYL1;MYL3; MYL4;MYL6; MYL6B [Eosinophil:cytosol] -> Actomyosin structure organization [Eosinophil:cytosol]
- MYL1;MYL3; MYL4;MYL6; MYL6B [Eosinophil:cytosol] -> MYH1;MYH10;MYH11;MYH13; MYH14;MYH15;MYH16; MYH2;MYH3;MYH4;MYH6; MYH7;MYH8;MYH9 [Eosinophil:cytosol]
- MYH1;MYH10;MYH11;MYH13; MYH14;MYH15;MYH16; MYH2;MYH3;MYH4;MYH6; MYH7;MYH8;MYH9 [Eosinophil:cytosol] -> Actomyosin structure organization [Eosinophil:cytosol]
- MYL12A;MYL12B; MYL2;MYL5;MYL7; MYL9;MYLPF [Eosinophil:cytosol] -> Actomyosin structure organization [Eosinophil:cytosol]
- MYL12A;MYL12B; MYL2;MYL5;MYL7; MYL9;MYLPF [Eosinophil:cytosol] -> MYL1;MYL3; MYL4;MYL6; MYL6B [Eosinophil:cytosol]
- MYL12A;MYL12B; MYL2;MYL5;MYL7; MYL9;MYLPF [Eosinophil:cytosol] -> MYH1;MYH10;MYH11;MYH13; MYH14;MYH15;MYH16; MYH2;MYH3;MYH4;MYH6; MYH7;MYH8;MYH9 [Eosinophil:cytosol]
- SRC [Eosinophil:cytosol] -> TIAM1 [Eosinophil:cytosol]
- SRC [Eosinophil:cytosol] -> VAV2 [Eosinophil:cytosol]
- SRC [Eosinophil:cytosol] -> PIP5K1C [Eosinophil:cytosol]
- SRC [Eosinophil:cytosol] -> PRKCD [Eosinophil:cytosol]
- TIAM1 [Eosinophil:cytosol] -> RAC1 [Eosinophil:cytosol]
- TIAM1 [Eosinophil:cytosol] -> RAC2 [Eosinophil:cytosol]
- RAC1 [Eosinophil:cytosol] -> PAK1 [Eosinophil:cytosol]
- RAC1 [Eosinophil:cytosol] -> NCF1 [Eosinophil:cytosol]
- RAC1 [Eosinophil:cytosol] -> NCF2 [Eosinophil:cytosol]
- PAK1 [Eosinophil:cytosol] -> MAP3K1 [Eosinophil:cytosol]
- PAK1 [Eosinophil:cytosol] -> NCF1 [Eosinophil:cytosol]
- MAP3K1 [Eosinophil:cytosol] -> MAP2K4 [Eosinophil:cytosol]
- MAP2K4 [Eosinophil:cytosol] -> MAPK11;MAPK12; MAPK13;MAPK14 [Eosinophil:cytosol]
- MAPK11;MAPK12; MAPK13;MAPK14 [Eosinophil:cytosol] -> PLA2G4A; PLA2G4C [Eosinophil:cytosol]
- NCF1 [Eosinophil:cytosol] -> CYBA; CYBB [Eosinophil:membrane]
- NCF1 [Eosinophil:cytosol] -> NCF2 [Eosinophil:cytosol]
- CYBA; CYBB [Eosinophil:membrane] -> O(,2)('-) [Eosinophil:cytosol]
- NCF2 [Eosinophil:cytosol] -> CYBA; CYBB [Eosinophil:membrane]
- RAC2 [Eosinophil:cytosol] -> PAK1 [Eosinophil:cytosol]
- RAC2 [Eosinophil:cytosol] -> NOS2 [Eosinophil:cytosol]
- RAC2 [Eosinophil:cytosol] -> NCF2 [Eosinophil:cytosol]
- NOS2 [Eosinophil:cytosol] -> Inflammatory response [Eosinophil:cytosol]
- NOS2 [Eosinophil:cytosol] -> L-Citrulline [Eosinophil:cytosol]
- NOS2 [Eosinophil:cytosol] -> NO [Eosinophil:cytosol]
- VAV2 [Eosinophil:cytosol] -> RAC1 [Eosinophil:cytosol]
- VAV2 [Eosinophil:cytosol] -> RHOA [Eosinophil:cytosol]
- RHOA [Eosinophil:cytosol] -> DIAPH1 [Eosinophil:cytosol]
- RHOA [Eosinophil:cytosol] -> ROCK2; ROCK1 [Eosinophil:cytosol]
- DIAPH1 [Eosinophil:cytosol] -> PFN2; PFN1 [Eosinophil:cytosol]
- ROCK2; ROCK1 [Eosinophil:cytosol] -> LIMK2 [Eosinophil:cytosol]
- ROCK2; ROCK1 [Eosinophil:cytosol] -> PPP1R12A [Eosinophil:cytosol]
- ROCK2; ROCK1 [Eosinophil:cytosol] -> MYL12A;MYL12B; MYL2;MYL5;MYL7; MYL9;MYLPF [Eosinophil:cytosol]
- LIMK2 [Eosinophil:cytosol] -> CFL1; CFL2 [Eosinophil:cytosol]
- CFL1; CFL2 [Eosinophil:cytosol] -> ACTB; ACTG1 [Eosinophil:cytosol]
- PPP1R12A [Eosinophil:cytosol] -> PPP1CB [Eosinophil:cytosol]
- PPP1CB [Eosinophil:cytosol] -> MYL1;MYL3; MYL4;MYL6; MYL6B [Eosinophil:cytosol]
- PPP1CB [Eosinophil:cytosol] -> MYL12A;MYL12B; MYL2;MYL5;MYL7; MYL9;MYLPF [Eosinophil:cytosol]
- PIP5K1C [Eosinophil:cytosol] -> PtdIns(4,5)P2 [Eosinophil:cytosol]
- PtdIns(4,5)P2 [Eosinophil:cytosol] -> 1,2-Diacyglycerol [Eosinophil:cytosol]
- PtdIns(4,5)P2 [Eosinophil:cytosol] -> IP3 [Eosinophil:cytosol]
- PtdIns(4,5)P2 [Eosinophil:cytosol] -> PtdIns(3,4,5)P3 [Eosinophil:cytosol]
- PtdIns(4,5)P2 [Eosinophil:cytosol] -> WAS [Eosinophil:cytosol]
- PtdIns(4,5)P2 [Eosinophil:cytosol] -> TLN1; TLN2 [Eosinophil:cytosol]
- TLN1; TLN2 [Eosinophil:cytosol] -> ITGB2; ITGAL [Eosinophil:membrane]
- TLN1; TLN2 [Eosinophil:cytosol] -> PIP5K1C [Eosinophil:cytosol]
- TLN1; TLN2 [Eosinophil:cytosol] -> ITGA4; ITGB1 [Eosinophil:membrane]
- PLCB3 [Eosinophil:cytosol] -> 1,2-Diacyglycerol [Eosinophil:cytosol]
- PLCB3 [Eosinophil:cytosol] -> IP3 [Eosinophil:cytosol]
- HCK [Eosinophil:cytosol] -> WAS [Eosinophil:cytosol]
- CCL26 [Eosinophil:extracellular] -> CCR3 [Eosinophil:membrane]
- CCL11 [Eosinophil:extracellular] -> CCR3 [Eosinophil:membrane]
- CCL13 [Eosinophil:extracellular] -> CCR3 [Eosinophil:membrane]
- CCL24 [Eosinophil:extracellular] -> CCR3 [Eosinophil:membrane]
- CCL5 [Eosinophil:extracellular] -> CCR3 [Eosinophil:membrane]
- CCL8 [Eosinophil:extracellular] -> CCR3 [Eosinophil:membrane]
- CCL17 [Eosinophil:extracellular] -> CCR4 [Eosinophil:membrane]
- CCR4 [Eosinophil:membrane] -> GNAI1;GNAI2; GNAI3;GNAO1; GNAZ [Eosinophil:cytosol]
- CCL22 [Eosinophil:extracellular] -> CCR4 [Eosinophil:membrane]
- Phosphatidylinositol 4-phosphate [Eosinophil:cytosol] -> PtdIns(4,5)P2 [Eosinophil:cytosol]
- Ca('2+) [Eosinophil:endoplasmic reticulum] -> Ca('2+) [Eosinophil:cytosol]
- T cell receptor signaling [Eosinophil:cytosol] -> PPP3CA; PPP3CB; PPP3CC [Eosinophil:cytosol]
- T cell receptor signaling [Eosinophil:cytosol] -> FOSB;ATF2;JUND; JUN;FOSL2;JUNB; FOSL1;FOS [Eosinophil:cytosol]
- PPP3CA; PPP3CB; PPP3CC [Eosinophil:cytosol] -> NFATC2 [Eosinophil:nucleus]
- NFATC2 [Eosinophil:nucleus] -> IL3 [Eosinophil:extracellular]
- NFATC2 [Eosinophil:nucleus] -> FOS;ATF2;FOSB; JUN;FOSL1;JUND; FOSL2;JUNB [Eosinophil:nucleus]
- PTPN6 [Eosinophil:cytosol] -> IL3RA; IL5RA; CSF2RB [Eosinophil:membrane]
- PTPN6 [Eosinophil:cytosol] -> JAK2 [Eosinophil:cytosol]
- PTPN6 [Eosinophil:cytosol] -> STAT5A; STAT5B [Eosinophil:nucleus]
- EGR1 [Eosinophil:nucleus] -> IL3 [Eosinophil:extracellular]
- POU2F1 [Eosinophil:nucleus] -> IL3 [Eosinophil:extracellular]
- ELF1 [Eosinophil:nucleus] -> IL3 [Eosinophil:extracellular]
- 1-Palmitoyl- 2-arachidonyl- 3-sn-phosphatidylcholine [Eosinophil:cytosol] -> 1-Palmitoyl- 3-sn- phosphatidylcholine [Eosinophil:cytosol]
- 1-Palmitoyl- 2-arachidonyl- 3-sn-phosphatidylcholine [Eosinophil:cytosol] -> Arachidonic acid [Eosinophil:cytosol]
- Acetyl-CoA [Eosinophil:cytosol] -> CoA [Eosinophil:cytosol]
- Acetyl-CoA [Eosinophil:cytosol] -> Platelet activating factor [Eosinophil:cytosol]
- LPCAT2 [Eosinophil:cytosol] -> CoA [Eosinophil:cytosol]
- LPCAT2 [Eosinophil:cytosol] -> Platelet activating factor [Eosinophil:cytosol]
- L-Arginine [Eosinophil:cytosol] -> L-Citrulline [Eosinophil:cytosol]
- L-Arginine [Eosinophil:cytosol] -> NO [Eosinophil:cytosol]
- O(,2) [Eosinophil:cytosol] -> Reactive oxygen species production [Eosinophil:cytosol]
- O(,2) [Eosinophil:cytosol] -> L-Citrulline [Eosinophil:cytosol]
- O(,2) [Eosinophil:cytosol] -> NO [Eosinophil:cytosol]
- O(,2) [Eosinophil:cytosol] -> O(,2)('-) [Eosinophil:cytosol]
- Reactive oxygen species production [Eosinophil:cytosol] -> Inflammatory response [Eosinophil:cytosol]

Genes: CCL13, CCL5, CCL7, CCL8, CCL11, CCL24, CCL26, CCL17, CCL22, IL3, IL5, CCR3, CYBA, CYBB, CCR4, ITGB2, ITGAL, ITGA4, ITGB1, IL3RA, IL5RA, CSF2RB, ICAM1, ITGAM, PRKCA, ACTB, ACTG1, ACTR2, ACTR3, ACTR3B, ARPC1A, ARPC1B, ARPC2, ARPC3, ARPC4, ARPC4-TTLL3, ARPC5, FGR, GNAI1, GNAI2, GNAI3, GNAO1, GNAZ, GNB1, GNB2, GNB3, GNB4, GNB5, GNG10, GNG11, GNG12, GNG13, GNG2, GNG3, GNG4, GNG5, GNG7, GNG8, GNGT1, GNGT2, HCK, CALM1, CALM2, CALM3, PLA2G4A, PLA2G4C, MYLK, MYLK2, MYLK3, CFL1, CFL2, DIAPH1, PFN2, PFN1, MAPK1, MAPK3, WAS, SRC, PIK3CG, PIK3R5, PLCB2, HRAS, RAF1, LIMK2, MAP2K1, MAP2K2, MAP2K4, MAPK11, MAPK12, MAPK13, MAPK14, MAP3K1, MYL1, MYL3, MYL4, MYL6, MYL6B, MYH1, MYH10, MYH11, MYH13, MYH14, MYH15, MYH16, MYH2, MYH3, MYH4, MYH6, MYH7, MYH8, MYH9, MYL12A, MYL12B, MYL2, MYL5, MYL7, MYL9, MYL11, PPP1CB, PPP1R12A, PAK1, NCF1, PDPK1, PRKCZ, ROCK2, ROCK1, RAC1, NCF2, RAC2, NOS2, RHOA, TIAM1, VAV2, RASGRP2, PRKCD, RAP1A, CYTH1, PLCB3, PIP5K1C, TLN1, TLN2, RASSF5, PPP3CA, PPP3CB, PPP3CC, FOSB, ATF2, JUND, JUN, FOSL2, JUNB, FOSL1, FOS, CISH, JAK2, GRB2, SOS1, SOS2, SHC1, PIM1, SOCS1, SOCS3, INPP5D, PTPN11, PTPN6, ID1, OSM, AKT1, AKT2, AKT3, RAPGEF1, CRKL, CCND3, JAK1, LYN, SYK, LPCAT2, PIK3R1, PIK3CA, PIK3CB, PIK3CD, ITPR1, ITPR2, ITPR3, BCL2, STAT5A, STAT5B, NFATC2, EGR1, ELF1, ELK1, POU2F1, STAT1, STAT3, BTK, MYC, VCAM1